Ortholog: dual-specificity kinase
KEGG ortholog K08287
EC: 2.7.12.1

Functional classification
* KEGG Orthology (KO) > Not Included in Pathway or Brite > Unclassified: metabolism > Enzymes with EC numbers
* Enzymes > 2. Transferases > 2.7  Transferring phosphorus-containing groups > 2.7.12  Dual-specificity kinases (those acting on Ser/Thr and Tyr residues) > 2.7.12.1  dual-specificity kinase

Genes in model organisms
* Drosophila melanogaster (fruit fly): cdi
* Saccharomyces cerevisiae (budding yeast): KNS1
* Arabidopsis thaliana (thale cress): FC1, FC2, AME3
* Schizosaccharomyces pombe (fission yeast): lkh1
* Oryza sativa japonica (Japanese rice): 4326374, P0031D11.6, 4352182

References
* Lee K et al. Activity and autophosphorylation of LAMMER protein kinases. J Biol Chem 271:27299-303 (1996) PMID:8910305
